Text mining of the figure suggests these Homo sapiens genes: IL10, NEDD9, PSMD3, PAH

Caption: Network analysis to identify novel disease mediators. A network approach has enabled a number of novel disease mechanism discoveries. Notable examples include the vitamin D receptor (VitDR) and interleukin (IL)-10 pathways in pre-eclampsia (upper left), NEDD9 in PAH (upper right), 26S proteasome non-ATPase regulatory subunit 3 (PSMD3) in valvular calcification (lower left), and nuclear factor of activated T cells 4 (NFATC4) in type 2 diabetes (DM2) (lower right). (upper left) Network analysis of 348 differentially expressed vitamin D-associated genes in peripheral blood of pre-eclampsia patients identified the network modules specific to the changes in maternal immune responses. Of these, the IL-10 signalling pathway was noted to be closely interacting with the vitamin D signalling pathway with notable down-regulation of IL-10 signalling in pre-eclampsia patients. (upper right) Betweenness centrality analysis of a novel network consisting of ALDO-regulated genes associated with vascular fibrosis identified NEDD9 as a novel mediator of PAH pathogenesis. (lower left) Construction of the proteomics subnetworks involving the proteins overrepresented in the calcific stages of human calcific aortic valve disease in the fibrosa layers and betweenness centrality analysis identified fibronectin-1, PSMD3, and PSMA1 as the potential key disease mediators involved in valvular calcification. (lower right) Control centrality analysis of the human pancreatic islet tissue-specific gene regulatory network developed from diabetic and non-diabetic donors identified multiple biological pathways driving the type 2 diabetes disease network with NFATC4 as a key controller of these pathways. Adapted from refs,,, with permission.
Paper: Network medicine in Cardiovascular Research. Laurel Y Lee, et al. Cardiovasc Res. 2021 Sep 1;117(10):2186-2202. PMC8404464, F4
Pathway figure: Network medicine in Cardiovascular Research
